Organism: Aspergillus oryzae RIB40
Core enzymes: none

Genes, in cluster order
- oryC (AO090010000172; XP_023094066.1; 538 aa, +): major facilitator superfamily transporter OryC
- oryfasA (AO090010000171; XP_001827206.1; 1777 aa, -): fatty acid synthase subunit alpha OryfasA
- oryE (AO090010000170; XP_001827205.1; 447 aa, +): citrate synthase-like protein OryE
- oryF (AO090010000169; XP_001827204.1; 480 aa, +): major facilitator superfamily transporter OryF
- oryG (AO090010000168; XP_001827203.1; 341 aa, -): 2OG-Fe(II)-dependent dioxygenase OryG
- oryH (AO090010000167; XP_023094065.1; 417 aa, +): gluconolactonase OryH
- oryJ (AO090010000166; XP_023094064.1; 179 aa, +): cupin domain-containing protein OryJ
- oryK (AO090010000165; XP_001827200.3; 625 aa, +): ankyrin repeat domain-containing protein OryK
- oryL (AO090010000162; XP_023094061.1; 436 aa, -): gluconolactonase OryL
- oryM (AO090010000161; XP_001827196.1; 482 aa, +): aconitate decarboxylase OryM
- oryN (AO090010000160; XP_001827195.1; 505 aa, +): major facilitator superfamily transporter OryN
- oryO (AO090010000159; XP_023094060.1; 801 aa, -): transcription factor OryO
- oryP (554 aa, -): CoA ligase OryP
- oryfasB (AO090010000156; XP_001827193.1; 2026 aa, -): fatty acid synthase subunit beta OryfasB
- oryR (AO090010000155; XP_001827192.1; 496 aa, +): 2-methylcitrate dehydratase OryR

References: PMID 30104550, doi:10.3390/jof4030096

The cluster makes oryzine A (FunBGCs FBGC00517).